Possible Homo sapiens genes, matched automatically to the figure's text: ELL, CDC42, INS, TOE1

Caption: Examples of the signaling role of Cdc42 in selective tissue cell types. A, Cdc42 controls pancreatic progenitor cell polarity and the formation of apical lumens that ultimately combine to form tubules during pancreatic development (adapted from Ref. ). Ptd Ins, phosphatidylinositol. B, Cdc42 regulates multiple neuronal cell functions. Through the Par3-Par6-aPKC complex, Cdc42 controls neural epithelial progenitor polarity. The PAK-mediated cofilin pathway and N-WASP-mediated Arp2/3 pathway may counterbalance the dynamic actin structures required for neuronal migration and axonal expansion. LIMK, LIM kinase. C, Cdc42 coordinates the survival signal from the IL-7 receptor (IL7R) and the proliferative signal from the T cell receptor (TCR) in regulating naive T cell homeostasis. D, Cdc42 integrates M-CSF- and RANKL-induced osteoclastogenic signals to regulate osteoclast proliferation, survival, and bone resorption.
Paper: Signaling Role of Cdc42 in Regulating Mammalian Physiology. Jaime Melendez, et al. J Biol Chem. 2011 Jan 28;286(4):2375-2381. PMC3024731, FIGURE 2
Pathway figure: Examples of the signaling role of Cdc42 in selective tissue cell types
